Pathway figure: Liver Fibrosis—From Mechanisms of Injury to Modulation of Disease
Paper: Liver Fibrosis—From Mechanisms of Injury to Modulation of Disease. Christian Liedtke, et al. Front Med (Lausanne). 2021;8:814496. PMC8787129, F11
Text mining of the figure suggests these Homo sapiens genes: RHO, ACE, JAK2

Caption: Renin-angiotensin-system (RAS) in liver fibrosis. Angiotensinogen is cleaved by renin into Angiotensin I (Ang I), which is further converted to Angiotensin II (Ang II) by Angiontensin-Coverting-Enzyme (ACE). Ang II is the agonist of AT1R, which signals G-protein dependent via Janus-kinase 2 (JAK2), Argef1/RhoA/Rho-kinase. This constitutes the classical RAS, which is known to lead to activation of hepatic stellate cells (HSC) and thereby to fibrosis and their contraction. The G-protein coupled pathway is terminated by beta-arrestin-2 binding to AT1R, which may terminate the contraction, but still may induce fibrosis via ERK-activation. Ang II may be further metabolized to Ang1-7 by ACE2, which represents the alternative RAS-pathway. The alternative RAS-pathway may block contraction via mas-receptor (masR) stimulation. The role of masR and beta-arrestin-2 are still under investigation and be crucial to elucidate the mechanisms in HSC, but also may offer therapeutic options for liver fibrosis and portal hypertension.
